Spebrutinib
KEGG drug group DG01863

[Class]
- Antineoplastic
- DG01918  Tyrosine kinase inhibitor
- DG02022  BTK inhibitor

[Members]
- D10730  Spebrutinib (USAN/INN)
- D10731  Spebrutinib besylate (USAN)
